L-proline biosynthesis IV

Organism: Arabidopsis thaliana
Source: AraCyc PMN 17

Identifier: PWY-4281
Pathway class: L-proline Biosynthesis

Summary:
In plants proline can be synthesized from either glutamate [L-proline biosynthesis I (from L-glutamate)] or ornithine [L-proline biosynthesis III (from L-ornithine)]. In addition to the route from ornithine to proline described in [L-proline biosynthesis III (from L-ornithine)] (via L-glutamate 5-semialdehyde and (S)-1-pyrroline-5-carboxylate), an additional route is believed to exist, as depicted in here. In this alternative ornithine route, the α-amino group of ornithine is lost, (opposed to the δ-amino group in the other route), giving rise to 5-amino-2-oxopentanoate, which is then converted to proline via 1-pyrroline-2-carboxylate. This existence of this pathway is supported by radio tracer experiments. No information is available about the enzymes or genes of this pathway in plants.

Steps:
1. 5-amino-2-oxopentanoate => 1-pyrroline-2-carboxylate + H2O + H+ (RXN-6861)
   no enzyme is linked to this step in the database
2. 1-pyrroline-2-carboxylate + NAD(P)H + 2 H+ => L-proline + NAD(P)+ (EC 1.5.1.49, 1.5.1.1; PYRROLINE-2-CARBOXYLATE-REDUCTASE-RXN)
   enzyme: 1-pyrroline-2-carboxylate reductase [NAD(P)H], encoded by AT5G52810

Genes (1): AT5G52810
